MNXR206342: reaction in the MetaNetX namespace

Reaction: NADH (MNXM10) + (4S)-4-hydroxy-L-glutamate (MNXM1371442) + 2 H(+) (MNXM1) = (3S,5R)-1-pyrroline-3-hydroxy-5-carboxylic acid (MNXM31144) + NAD(+) (MNXM8) + 2 H2O (WATER)
Mass and charge balanced.
Compounds:
- NADH (MNXM10; chebi:57945), C21H27N7O14P2, charge -2, SMILES NC(=O)C1=CN([C@@H]2O[C@H](COP(=O)([O-])OP(=O)([O-])OC[C@H]3O[C@@H](N4C=NC5=C4N=CN=C5N)[C@H](O)[C@@H]3O)[C@@H](O)[C@H]2O)C=CC1
- (4S)-4-hydroxy-L-glutamate (MNXM1371442; chebi:6331), C5H8NO5, charge -1, SMILES [NH3+][C@@H](C[C@@H](O)C(=O)[O-])C(=O)[O-]
- H(+) (MNXM1; mnx:PROTON), H, charge 1, SMILES [H+]
- (3S,5R)-1-pyrroline-3-hydroxy-5-carboxylic acid (MNXM31144; chebi:37005), C5H7NO3, charge 0, SMILES O=C(O)[C@H]1C[C@H](O)C=N1
- NAD(+) (MNXM8; chebi:57540), C21H26N7O14P2, charge -1, SMILES NC(=O)C1=CC=C[N+]([C@@H]2O[C@H](COP(=O)([O-])OP(=O)([O-])OC[C@H]3O[C@@H](N4C=NC5=C4N=CN=C5N)[C@H](O)[C@@H]3O)[C@@H](O)[C@H]2O)=C1
- H2O (WATER; mnx:WATER), H2O, charge 0, SMILES [H]O[H]

The same reaction in each source database:
- VMH PHCDm: 2 Water + Nicotinamide adenine dinucleotide + L-1-Pyrroline-3-hydroxy-5-carboxylate => h + Nicotinamide adenine dinucleotide - reduced + erythro-4-hydroxy-L-glutamate(1-)
